Dronabinol (part 1 of 3)
Rattus norvegicus, Comparative Toxicogenomics Database, MeSH D013759

Dronabinol results in decreased expression of mRNA:
- Aaas, Aars1, Aarsd1, Aasdh, Abca1, Abtb3, Acaca, Acer3, Acot4, Acp2, Acsf3, Acss1, Acss2, Adam22, Adam23, Adam4, Adamts20, Adcy8, Add2, Adgra3, Aff3, Ago4, Agps, Agt, Ahnak, Ak3, Akr1c8, Aldh1l1, Aldh3b1, Aldh5a1, Alkbh4, Amph, Amz1, Angel2, Angpt2, Ankrd11, Anks1a, Ano2, Ap1ar, Aqp11, Araf, Arhgap18, Arhgap26, Arhgef15, Arl15, Armc5, Arx, Asl, Asxl3, Atl3, Atosb, Atp13a1, Atp13a2, Atp1a1, Atp5hl1, Atp6v0a4, Atpaf2, Axl, B3galt1, Bcl2, Bcl7a, Bloc1s6, Bltp3b, Blzf1, Boc, Bptf, Brpf1, Bst1, Btbd10, Btbd7, C17h7orf25, Hdip1, C1qtnf4, C4h2orf42, C5h1orf174, Ca12, Cables1, Cables2, Cacna1d, Ccar1, Ccdc117, Ccdc148, Ccdc186, Ccdc61, Ccdc66, Ccdc71, Ccser2, Cd276, Cd34, Cd53, Cd59b, Cdc25b, Cdc42bpa, Cdh4, Cdh5, Cdh8, Cdin1, Cdk16, Xtbd1, Cebpg, Cebpz, Celf2, Cep41, Chchd3, Chd6, Chga, Chrdl1, Cimap3, Clic3, Cmpk2, Cnih3, Cntn2, Cog1, Col9a1, Coq8b, Cox16, Cox18, Cpeb4, Cpsf3, Cpt2, Crat, Crispld2, Crk, Csnk2b, Csrnp3, Cstf3, Ctdsp2, Ctif, Ctnnb1, Cux2, Cyb5d1, Cyfip1, D2hgdh, Dact1, Dcbld2, Dcc, Ddx41, Ddx54, Dennd10, Dennd1a, Dennd4b, Desi2, Dhodh, Diras1, Dmxl2, Dnaaf3, Dnajc12, Dnajc25, Dnajc8, Dok2 (PMID 30283037)
- Dpp7, Dtwd1, Ecsit, Ednrb, Efcab6, Efl1, Ehd3, Eif5b, Elfn2, Emg1, Eml2, Eml5, Emx1, Enho, Enox2, Epb41, Epc1, Epg5, Epha10, Epha7, Ephx2, Erbb3, Ermp1, Esyt2, Etfbkmt, Etfrf1, Eva1a, Evi5l, Exoc6b, Exoc8, Exosc5, Extl1, F3, F8, Faap20, Fam107a, Fam107b, Fam120a, Fam149b1, Fam161b, Fam163b, Fam217b, Fam219a, Fam32a, Fam89a, Fat1, Fbxl17, Fbxo38, Fbxo45, Fdft1, Fem1b, Fgd1, Fign, Fis1, Fkrp, Flcn, Flnb, Flrt1, Flrt3, Flt1, Flywch1, Fnbp1l, Fosl2, Fryl, Fstl3, Gabra3, Gabrb2, Gal3st4, Galk1, Gan, Gas2, Gatad1, Gcc2, Gck, Gdap1, Gipc1, Gldc, Glmn, Glul, Gmnn, Gnai2, Gng2, Gpatch2, Gpbp1l2, Gpr12, Gpr135, Gpr171, Gpsm1, Gpx8, Grn, Gse1, Gtf3c5, H1f2, Has1, Hba-a1, Hbb-b1, Hcar1, Hcn1, Hdac5, Hdac9, Hdgfl2, Heatr5a, Hexim2, Hk2, Hrh1, Hspa1l, Htr1a, Htra1, Htra2, Htt, Huwe1, Hyou1, Ibtk, Ift80, Ikbip, Ikzf5, Il12rb2, Il3ra, Il4r, Il6st, Inpp5b, Ints12, Ints7, Ipo9, Iqck, Isca2, Isg20l2, Itch, Itga2b, Itgb3bp, Itgb5, Jakmip2, Jmjd4, Josd1, Josd2, Kbtbd11, Kbtbd3, Kcne2, Kcns3, Kctd20, Kctd4, Kdm6a, Kif17, Kif3a, Klf2, Klhl17, Lamc1, Ldlr, Lgals3bp, Lgi4 (PMID 30283037)
- Lgmn, Lhfpl6, Lig1, Lig4, Lipt1, Lmbr1l, Lmnb1, Lmo1, Lmo2, Lonrf1, Lpin2, Lrp12, Lrp4, Lrpap1, Lrrc27, Lrrc49, Lrrk2, Lsm3, Luc7l1, Ly6e, Ly6h, Lyplal1, Lztr1, Lzts2, Magel2, Maml1, Maoa, Map3k3, Mapkapk3, Mapkbp1, Mast2, Mbd4, Mbip, Mbtps2, Mcm7, Mcoln1, Med31, Med9, Metap1, Mfsd2a, Mier2, Miga1, Mindy3, Mipep, Mir137, Mir1b, Mir3572, Mir374b, Mir6331, Mkks, Mmrn2, Mob2, Morc2, Mpdz, Mpp4, Mpp7, Mri1, Mrm2, Mrm3, Mrpl3, Mrpl43, Mrpl45, Mrpl55, Mrtfa, Msh3, Msrb2, Mtch2, Mtdh, Mtf1, Mtmr10, Mtus1, Mtus2, Mvk, Mynn, Myo10, Myo6, Mzf1, Naa25, Naa38, Naalad2, Naf1, Ndn, Ndufa7, Ndufa9, Nectin3, Nfkbie, Nfkbil1, Ngdn, Nicn1, Nipal2, Nkain3, Nkiras2, Noc2l, Noc3l, Nol6, Npepps, Nr2e1, Nras, Nudt15, Numb, Nup153, Nup210, Nup43, Nup62, Nxnl2, Nxt2, Olfml2b, Osbpl6, Oxa1l, P4ha1, Pacsin2, Palm, Pan3, Paqr5, Paqr6, Pbrm1, Pcbp3, Pcdhb13, Pcnx2, Pcolce2, Pcsk6, Pdcd6ip, Pdcl3, Pdgfra, Pdha1, Pdk2, Pdk3, Pds5a, Pdzd11, Pdzd8, Pea15, Pex11a, Pex13, Pex19, Pgm3, Pgs1, Phc3, Phf7, Phgdh, Phrf1, Pi4ka, Pias4, Pigp, Pigw, Pigx, Pip5k1a, Pitpna, Pla2g7, Plekhh3, Plekhm1 (PMID 30283037)
- Plp1, Plpbp, Plxna3, Pmpcb, Pnma8a, Pnoc, Poc1a, Pold4, Polr2a, Polr3b, Polr3e, Pou2f2, Ppan, Ppox, Ppp1r14b, Ppp1r18, Ppp2r5a, Ppp4r3b, Pptc7, Prdm15, Prkar2a, Prkcz, Prkg2, Prmt5, Prox2, Prpf40b, Prps1, Prpsap1, Prr3, Prrc2a, Prss30, Prss55, Prxl2b, Psat1, Psmb5, Ptn, Ptprcap, Purg, Pus10, Pxdc1, Pycr2, Qrfpr, Qsox2, R3hcc1, Rabl6, Rack1, Rad9b, Rapgef3, Rapgef5, Rasl10b, Rassf8, Rbks, Rbm15b, Rbm22, Rbsn, Reep4, Resp18, Rfc4, Rftn1, RGD1560775, Rgs20, Rhobtb1, Rims4, Ripor1, Rlig1, Rnf138l1, Rnf149, Rnf168, Rnf169, Rnf8, Rpap3, Rpl36, Rpl4, Rps15, Rps6kb2, Rptor, RT1-M3-1, Rtn2, Rubcn, Rundc1, Samd4a, Samhd1, Sap130, Sart1, Sat1, Scara3, Scarb2, Scly, Scn1b, Scn2a, Scube2, Scyl3, Sdhaf1, Sdk1, Sec22a, Sec22c, Sec61a1, Sema6d, Senp3, Sepsecs, Septin4, Serpinb6b, Serpinh1, Setmar, Sft2d3, Sgcb, Sgsm3, Sh3bp1, Sh3d19, Shc2, Shc3, Shisal1, Sipa1l3, Sirt3, Slc13a5, Slc19a2, Slc24a4, Slc25a18, Slc25a23, Slc25a33, Slc26a2, Slc26a8, Slc35b4, Slc35c1, Slc36a1, Slc41a1, Slc44a1, Slc49a4, Slc5a6, Slc6a8, Slfn5, Smarcal1, Smarcc1, Snapc5, Snrnp40, Snrpa, Snx30, Spag1, Spdef, Spem1, Spred1, Spryd4, Spryd7, Sptb, Sptlc1, Srek1, St6galnac4, Stag1, Stard10, Stc1 (PMID 30283037)
- Stra6, Stradb, Stxbp3, Stxbp4, Styx, Sys1, Syt7, Tacr3, Tada1, Tagln2, Taok2, Tbc1d31, Tbc1d5, Tbl1x, Tbl3, Tcf20, Tcf25, Tctn1, Tdrd3, Tenm2, Tesk2, Tfrc, Thoc3, Thumpd2, Timm10, Timp2, Timp4, Tlr7, Tmcc1, Tmed9, Tmem131, Tmem132c, Tmem179, Tmem181, Tmem196, Tmem220, Tmem240, Tmem254, Tmem255b, Tmem62, Tmt1a, Tmx2, Tnfaip1, Tnfaip8, Tns3, Tomm7, Tor1aip2, Tor4a, Tp53i3, Tpd52l1, Tppp, Tprn, Trappc3l, Trem2, Trim17, Trim27, Trim68, Trmt10c, Tyw2, Trpc4ap, Tstd2, Ttc22, Tti1, Ttll1, Tubb6, Tubg1, Tubgcp4, Tusc2, Uap1, Ube2o, Ube4a, Ubox5, Ubr1, Ubr3, Ubr5, Ufd1, Uhmk1, Ulk3, Unc5a, Unc5c, Upf1, Uqcc4, Uqcrq, Usp16, Usp25, Usp36, Usp48, Utp6, Vat1l, Vav3, Vbp1, Vcan, Vezt, Vgll4, Vkorc1, Vmo1, Vps11, Vps36, Vta1, Washc1, Washc5, Wfdc8, Xkr8, Xpnpep1, Yif1a, Zc3h7b, Zcchc24, Zcchc8, Zdhhc17, Zdhhc22, Zfat, Zfhx2, Zfp236, Zfp239, Zfp41, Zfp467, Zfp597, Zfp609, Zfp618, Zfp628, Zfp646, Zfp711, Zfp770, Zfp777, Zfp853, Zfpl, Zfr2, Zkscan4, Zwilch (PMID 30283037)
- Abca7, Ablim3, Actn2, Adcy7, Akirin2, Anxa8, Avp, Bmf, Capn7, Caskin1, Cep131, Chpf2, Cnnm2, Cnp, Col10a1, Cox15, Crisp1, Crtac1, Cryba4, Csrp3, Dcaf6, Dclk2, Dcp1b, Deup1, Dlg1, Dnah7, Dpt, Eif5a, Erbb4, Exoc3l4, Eya2, Fam151b, Fgb, Foxn3, Fxyd7, Gabra6, Glrx, Gucy1a1, Hao2, Hap1, Hecw2, Hexim1, Higd1a, Hip1r, Hipk4, Hpgd, Ica1l, Igf1, Il12a, Il1rl1, Il33, Irf2bpl, Kctd16, Lama1, Lrp1, Maml2, Mast1, Mob1b, Mvd, Napb, Nrxn1, Nrxn3, Olah, Olig1, Padi4, Paip1, Pbsn, Pip5k1b, Pmepa1, Pole, Polr3a, Ppfia2, Ppp2r5c, Proc, Ptgis, Rgn, Rnf148, Rxra, Scube1, Shroom2, Slc6a1, Slc6a6, Sox15, Speg, Sptbn4, St3gal4, Syt11, Thbs1, Tmc5, Tmem150a, Tnrc18, Trrap, Tyrp1, Ulk1, Slc22a28, Veph1, Vps13c, Wbp11, Wdr11, Wiz, Zfhx3, Zfpm1, Zp1 (PMID 16616335)
- Abcc9, Agap1, Ak7, Apba1, Aurkb, Cacna1e, Cartpt, Cck, Cfap144, Cfap44, Crtc1, Dlk1, Dnah1, Dnah12, Dnah6, Dnai3, Dus2, Dynlrb2, Folr1, Gfap, Hba-a2, Hipk2, Jade2, Kcnab2, Kcnj10, Kif1a, Krt8, Megf8, Mlf1, Nek5, Notch3, Nwd1, Paqr8, Pcdh1, Pdzd2, Plppr4, Plxnb1, Prc1, Prom1, Ptprt, Rasl11b, Rgs2, Rims3, Scrt1, Slc12a5, Slc17a7, Slc1a2, Slc30a3, Stox2, Sv2b, Tbc1d16, Tenm4, Tnnc2, Tnnt2, Tspoap1, Ttbk1, Ttr, Vtn (PMID 34436576)
- Aspa, Atrn, Bmpr1a, Ccn2, Cldn11, Gclm, Glud1, Grid2, Grik1, Grip2, Igfbp5, Kcna1, Kcnip2, Klk6, Mal, Map1b, Mobp, Myh3, Neurod2, Pak3, Rtn4, Scn8a, Stat3, Tac1, Tnni3, Ugt8 (PMID 17578508)
- Adcy1, Arc, Creb1, Crebbp, Gabbr2, Gabra2, Grin2b, Grm5, Homer1, Htr2a, Mgll, Nos1, Pdyn, Pick1, Ppara, Prkaca, Reln, Synpo (PMID 29022873)
- Aldoa, Calr, Dnttip2, Fabp7, Gapdh, Gpx4, Hsc70-ps1, Mbp, Psmc5, Ralgds, Tf, Ubc (PMID 11015613)
- Anapc4, Calb1, Prkar1a, Rps8, Sult1a1, Timm10b, Vim (PMID 17618662)
- Cdkn2a, Kras, Mapk14, Tp53 (PMID 32553926)
- Cnr1 (PMID 10733937)
- Epcam (PMID 31953475)
- Grin2a (PMID 26044905)
- Hcrt (PMID 24223797)
- L1cam (PMID 17320842)
- Oxt (PMID 16513365)
- Penk (PMID 9734704)

Dronabinol affects the methylation of gene:
- Aatk, Abcb6, Abcc12, Abcc9, Abhd8, Abr, Ace3, Actn1, Adamts18, Adamts2, Adcy6, Adgrb1, Adgrl2, Adprm, Afap1, Aff3, Agap1, Agap3, Ahnak, Alpl, Amh, Amigo2, Anapc4, Ankrd6, Anks1a, Anks1b, Ap2s1, Apbb1, App, Arhgap10, Arhgap30, Arhgef19, Ark2c, Arl6ip4, Asic4, Atg5, Atp1a1, Atxn1, B4galt6, Bcl2l11, Begain, Bhmt2, Bid, Bnc2, C1qa, C1qc, C1qtnf1, C3h9orf50, C4a, C5h1orf210, Cabcoco1, Cacna1a, Camk1d, Camk2b, Camta1, Cars2, Caskin1, Casr, Cblb, Drc7, Ccdc28a, Ccdc33, Ccdc61, Cckbr, Ccn3, Ccnd1, Cd5l, Cdh13, Cdh15, Cdh22, Cdk6, Cenpt, Cep41, Chd2, Chrm1, Chst6, Chst8, Cimip2c, Ciz1, Clic1, Clmp, Clstn1, Cnnm2, Cnnm4, Col11a1, Col15a1, Col16a1, Col1a2, Col23a1, Col5a1, Coq9, Cpne4, Cracr2b, Crb2, Crlf1, Cspg4b, Cstf1, Ctc1, Ctif, Cttnbp2nl, Cx3cr1, Cxxc1, Cyp20a1, Cyp2c22, Cytip, Disp1, Dlgap2, Dlgap3, Dlx2, Dmkn, Dmrt1, Dnajc2, Dock6, Dpf3, Dpys, Eeig2, Efhd2, Elmod3, Elp2, Emilin1, Emx2, Enpp3, Enpp6, Epb41l3, Epb41l4a, Epha10, Epha2, Ephb3, Esrrg, F2r, F8, Mims2, Fance, Farp1, Fat1, Fbxo41, Fcar, Fgd2, Fosb, Foxn3, Fto, Galnt10, Gata3, Gdf10, Gimap1, Gli2, Gltp, Gng7, Gpd2, Gpr157 (PMID 26044905)
- Gpr158, Gpsm1, Grid1, Grik3, Grik5, Grin2a, Grxcr2, Gtf2i, Gtpbp6, Gucy2e, H6pd, Haao, Hap1, Hcar2, Hcn3, Hcrtr2, Hip1r, Hunk, Ifi27, Ifi30, Igbp1b, Igsf21, Ikbkb, Ikzf3, Il27ra, Inka2, Irf2, Irx2, Itga11, Itga8, Itpr2, Itpr3, Jak3, Kalrn, Kansl2, Kazn, Kcna5, Kcnh1, Kcnj10, Kcnk5, Kcnma1, Kcnn1, Kcnn4, Kcnq1, Kcnq2, Kif16b, Kif26a, Kif5c, Klc4, Klf5, Klf9, Klhl8, Klk9, Kremen2, Lbhd2, Lcp2, Ldlrap1, Lgi3, Lhx6, Lhx9, Lias, Lims2, Lnx1, Lnx2, Lpcat2, Lrguk, Lrp1, Lrp2, Lrrc4c, Lsp1, Lta, Ly6e, Lzts2, Lzts3, Macrod1, Macroh2a1, Manba, Map1b, Map3k10, Map7d1, Marchf1, Marveld2, Mast1, Mb21d2, Mboat1, Mcm5, Mdfi, Mettl13, Mettl24, Mfap2, Mfsd11, Mfsd12, Mfsd2a, Mgat3, Mgat5b, Mgmt, Misp, Mmp17, Mms22l, Mn1, Mpped1, Mpv17l, Mpzl2, Mta1, Mthfd1, Mttp, Myh8, Myo1c, Myof, Myom1, N4bp3, Nbr1, Ncor2, Necab2, Nedd4l, Nfatc2, Nkx2-6, Nlgn2, Nomo1, Nos1ap, Nos3, Npc1, Nphp4, Nr0b2, Nr4a1, Nrp2, Ntng2, Ntrk2, Nucks1, Nxph1, Ogdh, Ogdhl, Oprd1, Or11m3, Osr2, Otog, P2rx7, Padi2, Padi6, Pard6b, Parva, Paxip1, Pcdh20, Pcdhgc3, Pcsk4, Pcsk9, Pcyt2, Pde2a, Pde6b, Pde6c (PMID 26044905)
- Pde9a, Pdgfrl, Pdk4, Pdss2, Pex7, Pgm5, Pias4, Piezo1, Pigs, Pik3c2g, Pik3r5, Pim1, Pitpnm2, Pklr, Pkmyt1, Pknox2, Plekhg2, Plekhh3, Plekhm2, Pnrc1, Poldip3, Popdc2, Pou3f1, Ppl, Ppp1r14a, Prdm2, Prkce, Prkcz, Prkn, Proser1, Prr5, Ptprf, Rad54b, Rasgef1c, Rasl10b, Rbm20, Rbm47, Ren, Rfc1, Rhbdl1, Rin3, Rnf225, Rnf41, Robo4, Rph3a, Rrp15, RT1-M6-2, Runx3, Samd4a, Scly, Scml4, Scn5a, Scn8a, Scrib, Sec31a, Sema5b, Septin9, Sestd1, Sez6l, Sez6l2, Sh3bp4, Shank1, Shank3, Shh, Shroom3, Sirpa, Slc12a8, Slc15a4, Slc2a12, Slc41a2, Slc4a4, Slc4a8, Slc66a2, Slc6a13, Smarcd1, Smoc1, Smyd3, Snd1, Sntb1, Soat2, Sox5, Speg, Sppl2b, Spsb4, Sptbn1, Srcin1, Srgap3, Ssbp4, Sstr2, St3gal3, Stard13, Ston2, Stx8, Styxl2, Svop, Syce2, Syk, Syne3, Taf3, Tbc1d10a, Tbc1d5, Tbcb, Tbxa2r, Tecr, Tfeb, Tfr2, Themis2, Thsd1, Tle2, Tm9sf1, Tmem117, Tmem123, Tmem151b, Tmtc4, Tob2, Tox2, Traf3, Trappc10, Ttc22, Ttc38, Unc13a, Unc79, Upb1, Uqcrc1, Usp21, Usp5, Vash2, Vasn, Vsig8, Vwf, Vxn, Wdhd1, Wdtc1, Wfs1, Wipf1, Wnk2, Xpnpep1, Yaf2, Yeats2, Ywhab, Zbtb21, Zbtb5, Zcchc9, Zfp111, Zfp36, Zfp423, Zfp592, Zfp64, Zfp644, Zfp870 (PMID 26044905)

Dronabinol results in increased expression of mRNA:
- Abcb8, Abcg1, Acat1, Adam8, Afdn, Aff2, Afg3l1, Agbl5, Agpat4, Aif1, Amz2, Arhgef2, Arl4d, Armc9, Armh4, Atad3a, Atg4b, Atp2b4, Atp6v1c1, Atp6v1f, Bcap31, Bcl10, Bloc1s5, Bmp6, Brd1, Cacng8, Cadps2, Camkk2, Capza1, Cbln1, Ccdc180, Ccl17, Ccn2, Cd2bp2, Cd81, Cdh20, Cebpa, Cep97, Cers2, Cfap74, Champ1, Chchd1, Chchd4, Chmp4bl1, Cisd2, Clasrp, Clcn5, Clybl, Cmip, Coa3, Coro6, Cradd, Crtc1, Ctsf, Cyba, Cyp46a1, Dennd2a, Depdc5, Dkc1, Dlst, Dohh, Duox1, Ebi3, Edem2, Efcab10, Efna5, Eif1ad, Eif2b1, Eif3f, Elavl4, Ell2, Exosc4, Fancd2, Farsa, Fbxw17, Fgf9, Fibcd1, Flii, Fxyd6, Fzd1, Gclm, Gcn1, Gemin4, Gfra2, Gpaa1, Gpr160, Gps1, Gss, Gtf2f2, Gtf3c1, Gtpbp3, Hbegf, Hnrnpc, Hsbp1l1, Hsd3b7, Hspa12b, Iah1, Ice2, Ik, Immp1l, Inpp5e, Ints2, Itm2b, Jkamp, Kcns1, Klc4, Klhl10, Klhl25, Klhl34, Klhl8, Knop1, Krr1, Lap3, Ldah, Limch1, Lime1, Lingo1, Lix1l, Lmln, Lsm6, Maged1, Mavs, Mbd1, Mef2c, Metap1d, Mia3, Mir3579, Mllt11, Mphosph8, Mroh1, Mrpl38, Mrpl41, Mrpl49, Mrpl58, Mthfd1, Mtif3, Mvp, Nck1, Ncln, Ncstn, Ndufb10, Ndufb5, Necap1, Neil1, Nkx6-2, Nop9, Npb, Nprl3, Nsun6, Osbpl5 (PMID 30283037)
- Otud5, Pals1, Pcmt1, Pdcd2l, Pgam1, Pgm2, Phb2, Pigb, Pik3ip1, Pik3r2, Pkia, Ppm1e, Ppp6r1, Prcc, Prickle1, Prkaa2, Prkab1, Prkar1b, Prr32, Psmb2, Ptpn23, Ptpru, Pwp2, Rab26, Ramp2, Rangap1, Rap1gap2, Rasgef1b, Rasl12, Rb1, Rbm17, Rbm19, Rcl1, Rell1, Rfng, Rgs14, Rgs3, Rhoq, Rilpl1, Rilpl2, Rnaset2, Rnf122, Rpl18, RT1-O1, Safb, Scamp1, Sec24c, Sestd1, Sez6l2, Sf3b3, Sft2d1, Siah2, Skap2, Slc25a12, Slc26a3, Snapc2, Snx21, Spa17, Sstr2, St8sia1, Stat2, Sypl1, Tcp11l2, Tekt5, Tesk1, Tet2, Tgfb2, Tgfbrap1, Them6, Tjp1, Tmcc3, Tmem129, Tmem132b, Tmem147, Tmem50a, Tnfaip8l2, Tnfrsf1a, Tob2, Tom1l2, Tor1a, Tor2a, Trmu, Tspan18, Tstd1, Txndc16, Ubn1, Ubtd2, Uck2, Ufl1, Upf3b, Usp10, Usp3, Usp30, Vegfc, Vps25, Vps26a, Vsir, Vwc2l, Wars2, Wasf2, Zc2hc1a, Zc3h7a, Zfp39, Zfp623, Zfp707l1, Zfp868, Zfp958, Zranb3 (PMID 30283037)
- Acsl6, Asgr1, Asns, Atf3, Atf4, Atf5, Casp12, Casp4, Cebpg, Chac1, Cxcl10, Ddit3, Ddr2, Dynlt2b, Ednra, Enpp5, Fabp5, G0s2, Gadd45a, Gsta3, Herpud1, Hspa5, Hspa9, Ifi27l2a, Ifrd1, Il6, Lars1, Map2k6, Mdfic, Slc60a1, Mthfd2, Nars1, Nkain3, Nt5e, Nupr1, Olfm1, Otub2, Papolg, Pcca, Pck2, Per2, Phf20l1, Phgdh, Ppm1n, Ptn, Rab6b, Sacm1l, Scg2, Selenbp1, Serac1, Setd2, Sfrp4, Slc1a5, Slc25a33, Slc6a15, Slc7a11, Spry4, Sult1c2, Tm7sf2, Trib3, Wdpcp, Yars1, Zc3h8 (PMID 16616335)
- Agt, Alb, Bhlhe22, Bloc1s2, Calb1, Ca3, Cck, Crlf1, Dysf, Gabre, Hcn3, Myo5c, Ngfr, Nr4a2, Pitpnm3, Plekhh1, Polr3k, Rpl30, Rspo2, Satb2, Slc17a6, Syt17, Tenm4, Trh (PMID 34436576)
- Acad8, Arc, Atp5f1a, Cops6, Ddx24, Gal, Kcna1, Klf9, Mal, Map1b, Mutyh, Myh3, Ntm, Nxph3, Opcml, Pcbp1, Tac1, Zc3h13 (PMID 17618662)
- Anpep, Ap1g1, Bmp15, Cops2, Dcc, Fgf1, Got1, Grik3, Hnf4a, Kcnma1, Mafb, Maob, Map6, Nefh, Ppp2ca, Ppp3cb (PMID 17578508)
- Cct2, mt-Co1, Eno1, Mobp, Ncam1, Plp1, Ptgds, Sparcl1, Tlk1, Ube2l6, Ywhag (PMID 11015613)
- Begain, Dlg4, Dlgap2, Kcna5 (PMID 26044905)
- Crh, Pomc (PMID 11528220)
- Drd2, Faah (PMID 33285233)
- Egr1, Jun (PMID 7919180)
- Bdnf (PMID 15857384)
- Cnr1 (PMID 21863215)
- Fos (PMID 10521585)
- Gabbr1 (PMID 29022873)
- Gja1 (PMID 28087314)
- Klf4 (PMID 31081965)
- Mgll (PMID 30195587)
- Pdyn (PMID 12829401)
- Penk (PMID 12503826)
- Slc2a2 (PMID 32553926)
- Th (PMID 7776847)
- Vegfa (PMID 35588954)

Dronabinol affects the expression of mRNA:
- Bcor, C1h19orf47, Depp1, Gtpbp8, Jade2, Kcnmb2, Lrrc20, Mgme1, Pcp4, Plekhg2, Snrnp25, Zbtb9 (PMID 30283037)
- Abat, Bdnf, Dlg4, Gad1, Gria1, Gria2, Grm2, Grm3, Sirt1 (PMID 29022873)
- Agtr1a, Eef1a1 (PMID 11015613)
- Faah, Foxl2 (PMID 32833042)
- Cnr1 (PMID 10461028)
- Gabbr1 (PMID 29481316)
- Penk (PMID 10727732)
- Pomc (PMID 12829401)

Dronabinol results in increased expression of protein:
- Aif1, Cnr2, Nos2, Ptgs2, Tnf (PMID 26499171)
- Dlg4, Gria1, Gria2, Grin2b, Syp (PMID 27422357)
- Fos, Fosb, Fosl1, Fosl2 (PMID 9751146)
- Ins1, Pdx1 (PMID 32553926)
- Bdnf (PMID 15857384)
- Drd2 (PMID 33285233)
- Nupr1 (PMID 16616335)
- Suv39h1 (PMID 29022873)

Dronabinol results in increased activity of protein:
- Mapk1, Mapk3, Raf1 (PMID 10700234)
- Prkaa1, Prkaa2 (PMID 15899896)
- Cnr1 (PMID 11517236)
- Th (PMID 7776847)

Dronabinol results in increased methylation of gene:
- Adora2a, Cbx6, Hipk4, Mag, Por (PMID 32704063)
- Lrrtm4 (PMID 32994467)

Dronabinol results in decreased methylation of gene:
- Dlg4, Grid1, Nrxn1, Nrxn3, Syt3 (PMID 32994467)
- Drd2 (PMID 33285233)

Dronabinol results in decreased expression of protein:
- Cnr1, Il10 (PMID 26499171)
- Lhb, Prl (PMID 9825732)
- Reln (PMID 29481316)

Dronabinol results in increased expression of:
- Crh, Pomc (PMID 10219981)
- Fos (PMID 9748483)
- Kras (PMID 2540743)

Dronabinol results in decreased phosphorylation of protein:
- Akt1, Mapk1, Mapk3 (PMID 31917333)

Dronabinol results in decreased expression of:
- Cnr1 (PMID 30965351)
- Drd2 (PMID 21820648)

Dronabinol affects the secretion of protein:
- Calca (PMID 17828286)

Dronabinol binds to protein:
- Cnr1 (PMID 19679411)

Dronabinol results in increased phosphorylation of protein:
- Creb1 (PMID 15913574)

Dronabinol affects the expression of protein:
- Fos (PMID 15812570)

Dronabinol results in decreased activity of protein:
- Htr3a (PMID 20800662)

Dronabinol results in decreased expression of protein alternative form:
- Oxt (PMID 16513365)

Dronabinol results in increased secretion of protein:
- Vegfa (PMID 35588954)

Interactions in context:
- [Dronabinol co-treated with Ethanol] results in increased expression of ACAD8 mRNA (PMID 17618662)
- [Plant Extracts results in increased abundance of Dronabinol] inhibits the reaction [Reserpine affects the activity of ACHE protein] (PMID 28212939)
- ibudilast inhibits the reaction [Dronabinol results in increased expression of AIF1 protein] (PMID 26499171)
- Rimonabant inhibits the reaction [Dronabinol results in decreased phosphorylation of AKT1 protein] (PMID 31917333)
- [Dronabinol co-treated with Ethanol] results in decreased expression of ANAPC4 mRNA (PMID 17618662)
- [Dronabinol co-treated with Ethanol] results in increased expression of ARC mRNA (PMID 17618662)
- AREG inhibits the reaction [Dronabinol results in increased expression of NUPR1 mRNA] (PMID 19229996)
- AREG inhibits the reaction [Dronabinol results in increased expression of TRIB3 mRNA] (PMID 19229996)
- AREG results in decreased susceptibility to Dronabinol (PMID 19229996)
- [Dronabinol co-treated with Ethanol] results in decreased expression of ATP5F1A mRNA (PMID 17618662)
- chaetocin affects the reaction [Dronabinol affects the expression of BDNF mRNA] (PMID 29022873, 29481316)
- [Dronabinol co-treated with Ethanol] results in decreased expression of CALB1 mRNA (PMID 17618662)
- Ruthenium Red inhibits the reaction [Dronabinol affects the secretion of CALCA protein] (PMID 17828286)
- Acetaldehyde promotes the reaction [Dronabinol results in increased expression of CNR1 mRNA] (PMID 21863215)
- chaetocin inhibits the reaction [Dronabinol results in decreased expression of CNR1 mRNA] (PMID 29022873, 29481316)
- Dronabinol binds to and results in increased activity of CNR1 protein (PMID 26397760)
- [Morphine results in increased expression of CNR1 mRNA] which results in increased susceptibility to Dronabinol (PMID 9351646)
- Rimonabant inhibits the reaction [Dronabinol results in increased activity of CNR1 protein] (PMID 11517236)
- CNR2 protein affects the susceptibility to Dronabinol (PMID 18247131)
- ibudilast inhibits the reaction [Dronabinol results in increased expression of CNR2 protein] (PMID 26499171)
- SR 144528 inhibits the reaction [CNR2 protein affects the susceptibility to Dronabinol] (PMID 18247131)
- [Dronabinol co-treated with Ethanol] results in decreased expression of COPS6 mRNA (PMID 17618662)
- chaetocin inhibits the reaction [Dronabinol results in decreased expression of CREB1 mRNA] (PMID 29481316)
- Rimonabant inhibits the reaction [Dronabinol results in increased phosphorylation of CREB1 protein] (PMID 15913574)
- chaetocin inhibits the reaction [Dronabinol results in decreased expression of CREBBP mRNA] (PMID 29022873, 29481316)
- Dronabinol affects the reaction [Rimonabant results in decreased expression of CRH mRNA] (PMID 15099659)
- [Dronabinol co-treated with Ethanol] results in increased expression of DDX24 mRNA (PMID 17618662)
- chaetocin affects the reaction [Dronabinol affects the expression of DLG4 mRNA] (PMID 29022873, 29481316)
- Cannabidiol inhibits the reaction [Dronabinol results in decreased methylation of DRD2 gene] (PMID 33285233)
- Cannabidiol inhibits the reaction [Dronabinol results in increased expression of DRD2 mRNA] (PMID 33285233)
- Dronabinol affects the folding of and results in increased stability of FABP1 protein (PMID 30232874)
- Dronabinol inhibits the reaction [anandamide analog binds to FABP1 protein] (PMID 30232874)
- Dronabinol inhibits the reaction [parinaroyl-coenzyme A binds to FABP1 protein] (PMID 30232874)
- Dronabinol metabolite affects the folding of and results in increased stability of FABP1 protein (PMID 30232874)
- Dronabinol affects the reaction [Heroin results in increased expression of FOS protein] (PMID 16137723)
- Dronabinol promotes the reaction [Haloperidol results in increased expression of FOS protein] (PMID 18789920)
- Rimonabant inhibits the reaction [Dronabinol results in increased expression of FOS protein] (PMID 9751146)
- Rimonabant inhibits the reaction [Dronabinol results in increased expression of FOSB protein] (PMID 9751146)
- Rimonabant inhibits the reaction [Dronabinol results in increased expression of FOSL1 protein] (PMID 9751146)
- Rimonabant inhibits the reaction [Dronabinol results in increased expression of FOSL2 protein] (PMID 9751146)
- chaetocin affects the reaction [Dronabinol affects the expression of GABBR1 mRNA] (PMID 29481316)
- [chaetocin co-treated with Dronabinol] results in increased expression of GABBR1 mRNA (PMID 29022873)
- chaetocin inhibits the reaction [Dronabinol results in decreased expression of GABRA2 mRNA] (PMID 29022873, 29481316)
- chaetocin affects the reaction [Dronabinol affects the expression of GAD1 mRNA] (PMID 29022873, 29481316)
- [Dronabinol co-treated with Ethanol] results in increased expression of GAL mRNA (PMID 17618662)
- Dronabinol inhibits the reaction [Cocaine inhibits the reaction [Glycine results in increased activity of GLRA1 protein]] (PMID 32209479)
